TAP1: innate immunity interactions
Curated in InnateDB. Organism: Homo sapiens.

- Complex of 3 interactors (physical association; TAP1 dna). electrophoretic mobility supershift assay, megakaryocytic leukemia cell line, PMID 15778351
- Complex of 3 interactors (physical association; TAP1 dna, PSMB9 dna). chromatin immunoprecipitation assays, bladder transitional cell carcinoma cell line, PMID 18694960
- Complex of 3 interactors (physical association; TAP1 dna, PSMB9 dna). chromatin immunoprecipitation assays, bladder transitional cell carcinoma cell line, PMID 18694960; electrophoretic mobility supershift assay, epithelial cell, kidney tumor cell, PMID 11059775
- Complex of 3 interactors (physical association; TAP1 dna, PSMB9 dna). electrophoretic mobility supershift assay, epithelial cell, kidney tumor cell, PMID 11059775
- Complex of 5 interactors (physical association; TAP1 dna). electrophoretic mobility supershift assay, epithelial cell, cervical cancer cell line, PMID 8617938
- IRF1 interacts with TAP1 (physical association; TAP1 dna). electrophoretic mobility supershift assay, megakaryocytic leukemia cell line, PMID 15778351; electrophoretic mobility supershift assay, epithelial cell, cervical cancer cell line, PMID 8617938; chromatin immunoprecipitation assays, lymphocyte, myeloma cell line, PMID 16982896; unspecified method, PMID 8885869; unspecified method, PMID 9632673
- IRF2 interacts with TAP1 (physical association; TAP1 dna). electrophoretic mobility supershift assay, megakaryocytic leukemia cell line, PMID 15778351; chromatin immunoprecipitation assays, lymphocyte, myeloma cell line, PMID 16982896; unspecified method, PMID 8885869; unspecified method, PMID 9632673
- SP1 interacts with TAP1 (physical association; TAP1 dna). electrophoretic mobility supershift assay, epithelial cell, cervical cancer cell line, PMID 8617938; unspecified method, PMID 9632673
- STAT1 interacts with TAP1 (physical association; TAP1 dna). electrophoretic mobility supershift assay, megakaryocytic leukemia cell line, PMID 15778351; unspecified method, PMID 8617938; unspecified method, PMID 9632673